Pathway figure: Proposed model for the cAMP-dependent signaling events involved in the neurotrophic actions of PACAP-38 on SH-SY5Y cells
Paper: PACAP-38 induces neuronal differentiation of human SH-SY5Y neuroblastoma cells via cAMP-mediated activation of ERK and p38 MAP kinases. T K Monaghan, et al. J Neurochem. 2008 Jan;104(1):74-88. PMC2230095, Fig. 8

Caption: Proposed model for the cAMP-dependent signaling events involved in the neurotrophic actions of PACAP-38 on SH-SY5Y cells. PACAP-38 binding to the PAC1 receptor, which couples to the activation of AC, evokes an increase in the intracellular levels of cAMP (). This in turn leads to the activation of PKA-dependent and PKA-independent mechanisms that are involved in the induction of expression of neuronal proteins and in neuritogenesis, respectively. The PKA-dependent mechanism involves PKA phosphorylation of the transcription factor CREB, initiating its activation and translocation to the nucleus where it may be involved in the up-regulated expression of proteins involved in neuronal differentiation, including Bcl-2. The PKA-independent mechanisms involve activation of MEK and ERK as well as p38 MAP kinase that are required for neuritogenesis. The MEK/ERK activation possibly occurs through one or a combination of different mechanisms. The neuronal MAP kinase signaling cascade involves B-Raf as the first component () and it has been shown that the 95 kDa B-Raf kinase is expressed in SH-SY5Y cells (). However, it is still unclear how cAMP activates B-Raf (). This may occur through activation of the cAMP-dependent Rap 1 GEF, Epac, or through another mechanism that may be potentiated by Epac () but may or may not involve Rap1 (). An additional possibility is the cAMP-mediated activation of PP2A () may directly induce B-Raf activation (). Activated ERK is required for neuritogenesis as well as being involved in the up-regulated expression of GAP-43, possibly through translocation to the nucleus. cAMP mediates the activation of p38 MAP kinase through a non-canonical pathway that may be similar to that observed in Th2 cells () and in cardiac fibroblasts (), and which also may involve PP2A (). Activated p38 MAP kinase in turn is involved in the increased expression of Bcl-2, possibly through phosphorylating CREB () and/or other factors, as well as in neuritogenesis. The arrows indicate direct interactions, the dotted arrows translocation, and the dot dash arrows the possibility of one or a number of intermediary steps that have not been worked out.
